Organism: Rattus norvegicus
Source: PhosphoSitePlus regulatory sites

Modified sites with a known effect (1):
- S434 phosphorylation: SRLRRRAsQLKITIP | domain Neur_chan_memb | function: intracellular localization | PMID 12818177

Protein: Gabrb2 (gamma-aminobutyric acid type A receptor subunit beta 2)
Protein type: Channel, chloride; Channel, ligand-gated; Membrane protein, integral; Membrane protein, multi-pass; Transporter; Transporter, ion channel
UniProt: P63138
